Regulon: EbgR regulon
Organism: Psychromonas sp. CNPT3
Source: RegPrecise 3
Regulator type: Transcription factor
Regulation mode: repressor
Size: 1 genes in 1 operons
Method: comparative genomics reconstruction; positions are relative to the first gene's start codon
Biological process: Galactosides utilization
Effector: Beta-galactosides
Regulator family: LacI
Regulator locus tag: PCNPT3_06111
Regulog: EbgR - Psychromonadaceae/Aeromonadales

Regulated operons:
- ebgR. Sites: CTAAGTTTTAGTAAAAAACAT at -87 (score 5.4); AAATAATTCAGTAATATATAC at -49 (score 4.7). Genes: ebgR (PCNPT3_06111): Evolved beta-D-galactosidase transcriptional repressor, LacI family.
